Enzyme class EC 1.14.-.-: Oxidoreductases > Acting on paired donors, with incorporation or reduction of molecular oxygen. The oxygen incorporated need not be derived from O2

Members:

- EC 1.14.1.-: With NADH or NADPH as one donor
- EC 1.14.2.-: With ascorbate as one donor
- EC 1.14.3.-: With reduced pteridine as one donor
- EC 1.14.11.-: With 2-oxoglutarate as one donor, and incorporation of one atom each of oxygen into both donors
- EC 1.14.12.-: With NADH or NADPH as one donor, and incorporation of two atoms of oxygen into one donor
- EC 1.14.13.-: With NADH or NADPH as one donor, and incorporation of one atom of oxygen
- EC 1.14.14.-: With reduced flavin or flavoprotein as one donor, and incorporation of one atom of oxygen
- EC 1.14.15.-: With reduced iron-sulfur protein as one donor, and incorporation of one atom of oxygen
- EC 1.14.16.-: With reduced pteridine as one donor, and incorporation of one atom of oxygen
- EC 1.14.17.-: With reduced ascorbate as one donor, and incorporation of one atom of oxygen
- EC 1.14.18.-: With another compound as one donor, and incorporation of one atom of oxygen
- EC 1.14.19.-: With oxidation of a pair of donors resulting in the reduction of molecular oxygen to two molecules of water
- EC 1.14.20.-: With 2-oxoglutarate as one donor, and the other dehydrogenated
- EC 1.14.21.-: With NADH or NADPH as one donor, and the other dehydrogenated
- EC 1.14.99.-: Miscellaneous
